Pathway: gluconeogenesis
Organism: Shewanella sp. (strain MR-4)

Class: Carbohydrate biosynthesis

Member: Fructose-1,6-bisphosphatase class 1, gene fbp (Shewmr4_0649), UniProt Q0HMI8, EC 3.1.3.11
  beta-D-fructose 1,6-bisphosphate + H2O = beta-D-fructose 6-phosphate + phosphate [RHEA:11064]
  Cofactors: Mg(2+)
  Location: Cytoplasm
  Evidence for the pathway: by sequence model
Member: Phosphoenolpyruvate carboxykinase (ATP), gene pckA (Shewmr4_0152), UniProt Q0HNY4, EC 4.1.1.49
  oxaloacetate + ATP = phosphoenolpyruvate + ADP + CO2 [RHEA:18617]
  Cofactors: Mn(2+)
  Location: Cytoplasm
  Evidence for the pathway: by sequence model
Member: Glucose-6-phosphate isomerase, gene pgi (Shewmr4_2968), UniProt Q0HFX8, EC 5.3.1.9
  alpha-D-glucose 6-phosphate = beta-D-fructose 6-phosphate [RHEA:11816]
  Location: Cytoplasm
  Function: Catalyzes the reversible isomerization of glucose-6-phosphate to fructose-6-phosphate.
  Evidence for the pathway: by sequence model
Member: Triosephosphate isomerase, gene tpiA (Shewmr4_1022), UniProt Q0HLG5, EC 5.3.1.1
  D-glyceraldehyde 3-phosphate = dihydroxyacetone phosphate [RHEA:18585]
  Location: Cytoplasm
  Function: Involved in the gluconeogenesis. Catalyzes stereospecifically the conversion of dihydroxyacetone phosphate (DHAP) to D-glyceraldehyde-3-phosphate (G3P).
  Evidence for the pathway: by sequence model
